EC 1.4.3.15: D-glutamate(D-aspartate) oxidase (BRENDA)
Synonyms: ChDASPO, D-glutamic-aspartic oxidase, D-monoaminodicarboxylic acid oxidase
BRENDA pathways: alanine metabolism
KEGG pathways: Alanine, aspartate and glutamate metabolism

Protein in Aspergillus ustus: strain f [Mitzushima 1957]
Natural substrates and products in Aspergillus ustus: D-aspartic acid + H2O + O2 -> oxaloacetate + NH3 + H2O2 [Mitzushima 1957]; D-glutamic acid + H2O + O2 -> 2-oxoglutarate + NH3 + H2O2 [Mitzushima 1957]
Substrates and products in Aspergillus ustus: D-aspartic acid + H2O + O2 -> oxaloacetate + NH3 + H2O2 (D-glutamate and D-aspartate are oxidized at the same rate) [Mitzushima 1957]; D-glutamic acid + H2O + O2 -> 2-oxoglutarate + NH3 + H2O2 (D-glutamate and D-aspartate are oxidized at the same rate) [Mitzushima 1957]; DL-alpha-aminoadipic acid not deaminated, alpha-aminomalonic acid not deaminated, possible acceptors: oxygen, ferricyanide, 2,6-dichlorophenol-indophenol and methylene blue [Mitzushima 1957]
Cofactors in Aspergillus ustus: FAD (flavoprotein) [Mitzushima 1957]
Inhibitors (-) in Aspergillus ustus: FMN (competes with FAD) [Mitzushima 1957]; KCN (remarkable inhibition at 1 mM, inhibition is only slight with 2,6-dichlorophenol-indophenol electron acceptor but higher when indophenol is used) [Mitzushima 1957]
kcat in Aspergillus ustus: 0.0833 s-1 for D-glutamate [Mitzushima 1957]
Source tissue in Aspergillus ustus: mycelium [Mitzushima 1957]
Temperature optimum in Aspergillus ustus: 30 °C (assay at) [Mitzushima 1957]
Stability in Aspergillus ustus: very labile when FAD is removed from the enzyme [Mitzushima 1957]
Storage in Aspergillus ustus: -20°C, several months [Mitzushima 1957]
Purification in Aspergillus ustus: 90% pure [Mitzushima 1957]

Protein in Caenorhabditis elegans: ddo-1 (O45307) [Katane 2020]
Substrates and products in Caenorhabditis elegans: D-aspartate + H2O + O2 -> oxaloacetate + NH3 + H2O2 [Katane 2020]; D-glutamate + H2O + O2 -> 2-oxoglutarate + NH3 + H2O2 (the enzyme (DDO-1) efficiently and selectively degrades D-glutamate in addition to D-aspartate, even in the presence of various other amino acids) [Katane 2020]
Cofactors in Caenorhabditis elegans: FAD (flavoprotein with a noncovalently but tightly attached FAD) [Katane 2020]
Thermal stability in Caenorhabditis elegans: 37 °C (pH 8.3, 30 min, no loss of activity) [Katane 2020]; 50 °C (pH 8.3, 30 min, the enzyme retainsd 65% of its maximum activity) [Katane 2020]; 60 °C (pH 8.3, 30 min, almost all of the activity is lost) [Katane 2020]
Cloning in Caenorhabditis elegans: expression in Escherichia coli, culture conditions for production of recombinant DDO-1 are optimized [Katane 2020]
Names used in Caenorhabditis elegans: D-aspartate oxidase [Katane 2020]; DDO [Katane 2020]; DDO-1 [Katane 2020]

Protein in Vanrija humicola: studied in [Takahashi 2005]
Natural substrates and products in Vanrija humicola: D-aspartic acid + H2O + O2 -> oxaloacetate + NH3 + H2O2 (DASPO plays an essential role in the assimilation of D-aspartate and acts as a detoxifying agent for D-aspartate) [Takahashi 2005]; D-glutamic acid + H2O + O2 -> 2-oxoglutarate + NH3 + H2O2 (enzyme is also involved in the detoxification of D-glutamate, although enzyme induction by this amino acid is very limited) [Takahashi 2005]
Substrates and products in Vanrija humicola: D-aspartic acid + H2O + O2 -> oxaloacetate + NH3 + H2O2 [Takahashi 2005]; D-glutamic acid + H2O + O2 -> 2-oxoglutarate + NH3 + H2O2 [Takahashi 2005]
Names used in Vanrija humicola: ChDASPO [Takahashi 2005]

Protein in Neurospora crassa: studied in [Onishi 1962]
Substrates and products in Neurospora crassa: D-aspartic acid + H2O + O2 -> oxaloacetate + NH3 + H2O2 [Onishi 1962]; D-glutamic acid + H2O + O2 -> 2-oxoglutarate + NH3 + H2O2 [Onishi 1962]

References:
[Mitzushima 1957] Mitzushima, S Studies on the metabolism of D-amino acid in microorganisms. Part 4. On the nature of the purified D-glutamic-aspartic oxidase of Aspergillus ustus (1957), J. Gen. Appl. Microbiol., 3, 233-239.
[Onishi 1962] Onishi, E.; Macleod, H.; Horowitz, N.H. Mutants of Neurospora deficient in D-amio-acid oxidase (1962), J. Biol. Chem., 237, 138-142.
[Takahashi 2005] Takahashi, S.; Kakuichi, T.; Fujii, K.; Kera, Y.; Yamada, R. Physiological role of D-aspartate oxidase in the assimilation and detoxification of D-aspartate in the yeast Cryptococcus humicola (2005), Yeast, 22, 1203-1212.
[Katane 2020] Katane, M.; Kuwabara, H.; Nakayama, K.; Saitoh, Y.; Miyamoto, T.; Sekine, M.; Homma, H. Biochemical characterization of D-aspartate oxidase from Caenorhabditis elegans its potential use in the determination of free D-glutamate in biological samples (2020), Biochim. Biophys. Acta Proteins Proteom., 1868, 140442 .